MNXR135123: Reduced ferredoxin:dinitrogen oxidoreductase (ATP-hydrolysing)

Reaction: H2 + 16 ADP + 2 NH4(+) + 16 phosphate = 16 ATP + N2 + 8 e(-) + 16 H2O
Not balanced or not checked.
Compounds:
- H2 (MNXM1108018; chebi:18276), H2, charge 0, SMILES [H][H]
- ADP (MNXM40333; chebi:456216), C10H12N5O10P2, charge -3, SMILES NC1=NC=NC2=C1N=CN2[C@@H]1O[C@H](COP(=O)([O-])OP(=O)([O-])[O-])[C@@H](O)[C@H]1O
- NH4(+) (MNXM729302; chebi:28938), H4N, charge 1, SMILES [H][N+]([H])([H])[H]
- phosphate (MNXM9; chebi:43474), HO4P, charge -2, SMILES [H]OP(=O)([O-])[O-]
- ATP (MNXM3; chebi:30616), C10H12N5O13P3, charge -4, SMILES NC1=NC=NC2=C1N=CN2[C@@H]1O[C@H](COP(=O)([O-])OP(=O)([O-])OP(=O)([O-])[O-])[C@@H](O)[C@H]1O
- N2 (MNXM51036; chebi:17997), N2, charge 0, SMILES N#N
- e(-) (MNXM861; chebi:10545)
- H2O (WATER; mnx:WATER), H2O, charge 0, SMILES [H]O[H]
EC numbers: 1.18.6.1 (nitrogenase)

The same reaction in each source database:
- ModelSEED rxn06055 (Reduced ferredoxin:dinitrogen oxidoreductase (ATP-hydrolysing)): 16 ADP + 16 Phosphate + 2 NH3 + 6 H+ + H2 = 16 H2O + 16 ATP + N2 + 8 e-
